MNXR168200: diphthine methyl ester synthase

Reaction: diphthine methyl ester-[translation elongation factor 2] (MNXM1089950) + 4 S-adenosyl-L-homocysteine (MNXM1102167) = 2-[(3S)-amino-3-carboxypropyl]-L-histidyl-[translation elongation factor 2] (MNXM1091309) + 4 S-adenosyl-L-methionine (MNXM1363767)
Not balanced or not checked.
Compounds:
- diphthine methyl ester-[translation elongation factor 2] (MNXM1089950; rheaG:10173)
- S-adenosyl-L-homocysteine (MNXM1102167; chebi:57856), C14H20N6O5S, charge 0, SMILES NC1=NC=NC2=C1N=CN2[C@@H]1O[C@H](CSCC[C@H]([NH3+])C(=O)[O-])[C@@H](O)[C@H]1O
- 2-[(3S)-amino-3-carboxypropyl]-L-histidyl-[translation elongation factor 2] (MNXM1091309; rheaG:9749)
- S-adenosyl-L-methionine (MNXM1363767; chebi:59789), C15H23N6O5S, charge 1, SMILES C[S+](CC[C@H]([NH3+])C(=O)[O-])C[C@H]1O[C@@H](N2C=NC3=C2N=CN=C3N)[C@H](O)[C@@H]1O
EC numbers: 2.1.1.314 (diphthine methyl ester synthase)

The same reaction in each source database:
- Rhea 42652: 2-[(3S)-amino-3-carboxypropyl]-L-histidyl-[translation elongation factor 2] + 4 S-adenosyl-L-methionine = diphthine methyl ester-[translation elongation factor 2] + 4 S-adenosyl-L-homocysteine + 3 H(+)
